Organism: Homo sapiens
Source: UniProt family, family

Members (5):
- KCNE1, KCNE2, KCNE3, KCNE4, KCNE5

Category: Potassium channel KCNE